Reaction: carbamoyl-phosphate:L-ornithine carbamoyltransferase
KEGG reaction R01398

Equation:
Carbamoyl phosphate + L-Ornithine <=> Orthophosphate + L-Citrulline

Compounds:
Orthophosphate (C00009, H3PO4)
L-Ornithine (C00077, C5H12N2O2)
Carbamoyl phosphate (C00169, CH4NO5P)
L-Citrulline (C00327, C6H13N3O3)

Substrate-product pairs:
L-Ornithine / L-Citrulline (RC00096)

Pathways:
Arginine biosynthesis (map00220)
Metabolic pathways (map01100)
Biosynthesis of secondary metabolites (map01110)
Biosynthesis of amino acids (map01230)

Modules:
Urea cycle (M00029)
Arginine biosynthesis, ornithine => arginine (M00844)
Ornithine-ammonia cycle (M00978)

Enzymes:
ornithine carbamoyltransferase (EC 2.1.3.3)

Orthologs:
ornithine carbamoyltransferase (OTC, argF, K00611): human OTC; budding yeast ARG3; Arabidopsis OTC; E. coli argF, argI

Cross-references:
RHEA: 19516
